Thyroid tumor progression from follicular thyroid cells to adenoma, PTC, FTC, PDTC, and ATC
Histopathological, Immunohistochemical, Molecular and Genetic Biomarkers in Differentiated Thyroid Cancer. Mousa A. Al-Abbadi, et al. Cancers (Basel). 2025 Sep;17(17). PMC12427551, F4

Schematic representation of thyroid tumor progression from follicular thyroid cells to adenoma, PTC, FTC, PDTC, and ATC. The diagram highlights the relative activation of the MAPK (red) and PI3K–AKT (blue) pathways at each stage. “+” symbols indicate increasing pathway activity. Adapted conceptually from prior models with original formatting [69,70]. Reproduced with permission of Springer Nature from [69]; permission conveyed through Copyright Clearance Center, Inc. Abbreviations: PTC, papillary thyroid carcinoma; FTC, follicular thyroid carcinoma; FTA, follicular thyroid adenoma; PDTC, poorly differentiated thyroid carcinoma; ATC, anaplastic thyroid carcinoma; MAPK, mitogen-activated protein kinase; PI3K–AKT, phosphatidylinositol 3-kinase–AKT signaling pathway

Candidate Homo sapiens genes, from OCR of the figure and alias matching: F9, TAS2R38, PTCH1, RET, CCDC6, MAPK1, MAPK3, MAPK11, MAPK12, MAPK13, MAPK14, MAPK8, MAPK9, MAPK10, ATM
